Glutamine metabolism promotes ammonia accumulation in tumor cells
Glutamine metabolism and ammonia death: targeted modulation for enhanced cancer immunotherapy. Fei Du, et al. Front Immunol. 2025;16(NA). PMC12484143, F3

Glutamine metabolism promotes ammonia accumulation in tumor cells. Glutamine is transported into cells via SLC1A5 and SLC38A1/2, then converted into glutamic acid by GLS. A portion of glutamic acid is directed toward biosynthesis in the cytoplasm, while most is converted into α-KG and enters the TCA cycle through two distinct pathways. In kidney and liver diseases, glutamic acid primarily follows the transaminase pathway; however, in the TME, it favors the GLUD1 pathway, resulting in significant ammonia production. The TME downregulates enzymes involved in the urea cycle, destabilizing the tumor cells’ ability to clear ammonia and leading to its accumulation. TCA, tricarboxylic acid; GLS, glutaminase; α-KG, α-ketoglutarate; GLUD, glutamate dehydrogenase; GOT, glutamate oxaloacetate transaminase; GPT, glutamate pyruvate transaminase; PSAT, phosphoserine aminotransferase

Candidate Homo sapiens genes, from OCR of the figure and alias matching: SLC25A18, SLC38A1, SLC1A5, SLC25A22, SLC38A2, GLUD1, GPT
